LCK (lymphocyte-specific protein tyrosine kinase)
Signalling relations curated in SPIKE. Organism: Homo sapiens.

Member of: Src kinases (family)
Upstream: PTPRH inhibits (-) LCK by dephosphorylation [Ito 2003, PMID 12837766]
Downstream: LCK activates (+) SYK by phosphorylation [Kurosaki 1994, PMID 7513017]
Downstream: LCK activates (+) LIME1 by phosphorylation [Hur 2003, PMID 14610044]
Downstream: LCK activates (+) SIT1 by phosphorylation [Marie-Cardine 1999, PMID 10209036]
Downstream: LCK activates (+) CD247 by phosphorylation [Raab 1997, PMID 9047237]
Downstream: LCK inhibits (-) CTLA4 by phosphorylation [Bradshaw 1997, PMID 9398332]
Downstream: LCK activates (+) GAB2 by phosphorylation [Yamasaki 2001, PMID 11572860]
Downstream: LCK activates (+) LAX1 by phosphorylation [Zhu 2002, PMID 12359715]
Downstream: LCK activates (+) ZAP70 by phosphorylation [Pacini 1998, PMID 9685404]
Downstream: LCK activates (+) MUC1 by phosphorylation [Li 2004, PMID 14766232]
Downstream: LCK activates (+) VAV1 by phosphorylation [Huang 2000, PMID 11005864]
Downstream: LCK activates (+) TRAT1 by phosphorylation [Bruyns 1998, PMID 9687533]
Downstream: LCK activates (+) LCP2 by phosphorylation [Denny 2000, PMID 10648627]
Downstream: LCK activates (+) SH2B3 by phosphorylation [Li 2000, PMID 10799879]
Downstream: LCK activates (+) CD79A by phosphorylation [Gold 1994, PMID 8077654]
Downstream: LCK activates (+) CD79B by phosphorylation [Gold 1994, PMID 8077654]
Downstream: LCK activates (+) MAPK1 by phosphorylation [Taieb 1995, PMID 7499846]
Downstream: LCK activates (+) IL2RB by phosphorylation [Delespine-Carmagnat 1999, PMID 10214954]
Downstream: LCK activates (+) PIK3R1 by phosphorylation [Taichman 1993, PMID 8397196]
Downstream: LCK activates (+) PIK3R2 by phosphorylation [Taichman 1993, PMID 8397196]
Interacts with: CBL [PMID 7721825, 8621719]; DOK2 (IP) [PMID 16189514]; FCGR3A (IP) [PMID 16189514]; HSP90AA1 (IP) [PMID 16888650]; AXL (IP) [PMID 16189514]; CD8A [PMID 16818755]; FAS (IP) [PMID 16189514]; PTK2B [PMID 9257837]; LCP2 [PMID 10556826]; SH2D1A (Y2H) [PMID 15096483]; DLG1 [PMID 9341123, 15699074]; UNC119 (IP) [PMID 14757743, 16189514]; WASL (Y2H) [PMID 17145710]; SQSTM1 (IP) [PMID 16189514]; SH2D2A (Y2H) [PMID 10553045, 17145710]; IL2RB (IP) [PMID 2047859, 16189514]; MUC1 [PMID 14766232]; THY1 (IP) [PMID 16189514]; NR2F2 [PMID 8910285]; NOTCH1 (IP) [PMID 16713569]; CD48 (IP) [PMID 16189514]; SH3BP2 [PMID 15751964]; CD2 (IP) [PMID 9677430, 16189514]; SYK (IP) [PMID 8621719, 16189514]; STAT3 (IP) [PMID 16189514]
Interacts with: JAK3 (IP) [PMID 16189514]; ACTB (Y2H) [PMID 17145710]; ADAM15 (IP) [PMID 11741929, 16189514]; CD4 (IP) [PMID 3262426, 8246987, 16189514]; G3BP1 (IP) [PMID 15743820]; CD55 (IP) [PMID 16189514]; CDC25C (IP) [PMID 16189514]; CD38 (IP) [PMID 16189514]; KHDRBS1 (Y2H) [PMID 16888650, 17145710]; CDC42 (Y2H) [PMID 17145710]; NR3C1 [PMID 16888650]; RAF1 (IP) [PMID 16189514]; PTPN6 (IP) [PMID 16189514]; PTPRH [PMID 12837766]; PTPN11 (IP) [PMID 16189514]; PTPRC (Y2H) [PMID 17145710]; CD44 (IP) [PMID 16189514]; PTK2 [PMID 9257837]; MAPK1 [PMID 7499846, 8626561]; CD79A [PMID 10748115]; SKAP1 [PMID 9195899]; MED28 (Y2H) [PMID 17145710]; MED25 [PMID 19290556]; LIME1 [PMID 14610044]; KIT [PMID 9788619]
Interacts with: PIK3R1 [PMID 8246987]; CD247 [PMID 8626561]; ZAP70 (IP) [PMID 10318843, 10556826, 16189514]